# HexR regulon

Organism: Acidovorax avenae subsp. citrulli AAC00-1
Source: RegPrecise 3
Regulator type: Transcription factor
Regulation mode: repressor (activator)
Size: 2 genes in 2 operons
Method: comparative genomics reconstruction; positions are relative to the first gene's start codon

Regulated operons:
Operon zwf
  Site: GTGAAACTCGGTAACAT at -105 (score 5.1)
  zwf (Aave_0942): Glucose-6-phosphate 1-dehydrogenase (EC 1.1.1.49)
Operon pykA
  Site: TTGAAACCCGATTACAT at -47 (score 5.6)
  pykA (Aave_4581): Pyruvate kinase (EC 2.7.1.40)

Biological process: Central carbohydrate metabolism
Effector: 2-keto-3-deoxy-6-phosphogluconate
Regulator family: RpiR
Regulator locus tag: Aave_0941
Regulog: HexR - Comamonadaceae
